Striated muscle contraction
Rattus norvegicus pathway, WikiPathways WP316
This pathway was inferred from Homo sapiens pathway WP383(r21484)] with a 81% conversion rate.
Classified as: regulatory pathway

Muscle contraction is the process where muscle tissue is activated by a signal from the nervous system. In the case of voluntary action, the nervous signals are initiated from the brain by so-called action potentials. With reflexes, these potentials are coming directly from the spinal cord. Striated muscles are a group of muscles also called skeletal and cardiac muscle tissue.

How the pathway is wired:
- TCAP leads to Ttn
- Myosin Head -- Myosin Light Chain (MYL4, Myl3, Myl2, Myl9, Myl1)
- Ca -- Ca

Also drawn, without a connecting line: Regulatory Proteins; Other Structural (Myom1)

Members (38): Tnni3, Des, Mybpc1, Tcap, Tnni1, Myom1, Acta2, Actg1, Tnnt1, Acta1, Myl4, Tnni2, Mybpc3, Myh6, Tnnc1, Tpm2, Tnnc2, Vim, Tpm3, Myl3, Myl2, Neb, Actn3, Myh8, Actc1, Myh3, Tpm4, Ttn, Tnnt3, Tnnt2, Myl9, Mybpc2, Dmd, Actn4, Tmod1, Actn2, Tpm1, Myl1

Diagram labels: Z Disk; M Disk; A Model of Triggering of Striated Muscle; Contraction by Ca++; Actin
Notes on components:
- Ttn: similiar to hs: Q10465